Text mining of the figure suggests these Homo sapiens genes: CUL1, CAND1, NEDD8, SKP1

Caption: Schematic representation of how SteA suppresses the nuclear factor kappa B (NF-κB) pathway. (A) In absence of SteA, Salmonella Typhimurium (ΔsteA) infection triggers a signaling cascade, which leads to the phosphorylation of IKKα/β. IKKα/β then phosphorylates IκB, which is the inhibitor of NF-κB. In the inactivated state, IκB is bound to NF-κB, thus preventing NF-κB to translocate to the nucleus. Phosphorylated IκB is recognized by the F-box protein β-TrCP, which further leads to recruitment of the Skp-1 and Cullin-1 (Cul-1) to form the SCF-E3 ligase complex. Cullin-1 is bound to Cand-1 in the inactive state, and upon neddylation, Cand-1 dissociates from Cullin-1 leading to the complete activation of the E3 ligase. The E3 ligase complex is responsible for the polyubiquitination of IκB. Upon polyubiquitination, IκB undergoes proteasomal degradation, rendering NF-κB free to translocate to the nucleus and transcribe proinflammatory genes. (B) During wild-type (wt) Salmonella Typhimurium infection (when SteA is present), SteA binds to Cullin-1 (of SCF-E3 ligase) and suppresses the neddylation of Cullin-1 and the dissociation of Cand-1 from Cullin-1, thereby suppressing the polyubiquitination of IκB. This leads to the suppression of NF-κB-mediated proinflammatory responses.
Paper: Salmonella Effector SteA Suppresses Proinflammatory Responses of the Host by Interfering With IκB Degradation. Aakanksha Gulati, et al. Front Immunol. 2019;10:2822. PMC6914705, F10
Pathway figure: Schematic representation of how SteA suppresses the nuclear factor kappa B (NFKB) pathway
